Sucrase-Isomaltase Deficiency
Source: PathBank, through Pathway Commons. Organism: Homo sapiens.
The pairs below are inferred automatically from reactions and complexes. Any citations are for those, not for the pair itself.

Binary relations derived from the pathway's reactions:
- AGL catalyses a step that precedes the step catalysed by GCK [PMID 1502186, 1545870, 1570017, 1871135, 2961257, 7150652 and 10 more]; HK2 [PMID 1871135, 2177945, 2961257, 7150652, 8325892, 8786021 and 7 more]; PYGL [PMID 2961257, 9536091].
- Each of AMY1A, AMY1B, AMY1C catalyses a step that precedes the step catalysed by MGAM [PMID 385176, 890964, 2452973, 3143729, 3897250, 8368500 and 4 more].
- GBE1 catalyses a step that precedes the step catalysed by PYGL.
- GCK catalyses a step that precedes the step catalysed by GPI; PGM1 [PMID 1871135, 2533352, 4829444, 7150652, 7902568, 8325892 and 8 more].
- GPI catalyses a step that precedes the step catalysed by PGM1 [PMID 2241164, 4829444, 7902568, 7989588, 8530082, 11371164 and 4 more].
- GYS2 catalyses a step that precedes the step catalysed by AGL, GBE1.
- HK2 catalyses a step that precedes the step catalysed by GPI [PMID 2241164, 8530082, 19064002]; PGM1 [PMID 1871135, 2177945, 2533352, 4829444, 7150652, 7902568 and 10 more].
- MGAM catalyses a step that precedes the step catalysed by AMY1A, AMY1B, AMY1C [PMID 385176, 890964, 1560017, 3143729, 8528071]; GCK [PMID 4743896, 6814909, 8325892]; HK2 [PMID 2177945, 4743896, 6814909, 21177945].
- PGM1 catalyses a step that precedes the step catalysed by GPI [PMID 2241164, 4829444, 8530082, 19064002]; PGM2L1 [PMID 2533352]; UGP2 [PMID 2533352, 4829444, 5348606, 5427280, 7902568, 8631325 and 1 more].
- PYGL catalyses a step that precedes the step catalysed by AGL [PMID 2961257, 9536091]; GBE1; PGM1 [PMID 2533352, 3346228, 4829444, 9536091]; PGM2L1 [PMID 9536091]; UGP2 [PMID 2667896, 3346228, 5348606, 5427280, 8631325, 9119383 and 2 more].
- SI catalyses a step that precedes the step catalysed by GCK [PMID 807575, 8325892]; HK2 [PMID 807575, 2177945, 21177945].
- UGDH catalyses a step that precedes the step catalysed by UGT2B11 [PMID 1352209, 2249376, 8301571, 12433823, 14570768, 14680362].
- UGP2 catalyses a step that precedes the step catalysed by GYS2 [PMID 5348606, 5427280, 8602861, 8631325, 8831078, 9119383 and 10 more]; UGDH [PMID 5348606, 5427280, 8631325, 9119383, 9296457, 9737970 and 1 more].
- Isovalerylglucuronide is consumed under control of GUSB.
- Glyceric acid 1,3-biphosphate is consumed under control of PGM2L1.
- UDP-D-glucose is consumed under control of GYS2 [PMID 17478001]; PGM1, UGDH.
- Each of water, NAD(+) is consumed under control of UGDH.
- ATP is consumed under control of GCK.
- UTP is consumed under control of UGP2.
- D-glucopyranose 1-phosphate is consumed under control of PGM1, PGM2L1, UGP2.
- beta-D-fructofuranose 6-phosphate is consumed under control of GPI.
- UDP-alpha-D-glucuronic acid is consumed under control of UGT2B11.
- alpha-D-glucose is consumed under control of GCK [PMID 1502186, 1545870, 1570017, 1871135, 7150652, 8325892 and 8 more]; MGAM.
- sucrose is consumed under control of SI [PMID 807575, 1560017, 3143729, 3800897, 3897250, 16329100 and 1 more].
- phosphate(3-) is consumed under control of PYGL.
- glycogen is consumed under control of AMY1A, AMY1B, AMY1C, PYGL.
- amylose is consumed under control of AGL, GBE1.
- beta-D-fructofuranose is consumed under control of HK2.
- dextrin is consumed under control of MGAM.
- D-glucopyranose 6-phosphate is consumed under control of GPI; PGM1 [PMID 2533352].
- alpha-D-glucosyl-(1->4)-alpha-D-mannose is consumed under control of AGL, MGAM.
- Isovalerylglucuronide is used to produce alcohol, alpha-D-glucuronic acid.
- Glyceric acid 1,3-biphosphate is used to produce 3-phosphoglyceric acid, alpha-D-glucose 1,6-bisphosphate.
- UDP-D-glucose is used to produce D-glucopyranose 1-phosphate, NADH, UDP, UDP-alpha-D-glucuronic acid, amylose.
- Each of water, NAD(+) is used to produce NADH, UDP-alpha-D-glucuronic acid.
- ATP is used to produce ADP, D-glucopyranose 6-phosphate.
- UTP is used to produce UDP-D-glucose, diphosphate(4-).
- D-glucopyranose 1-phosphate is used to produce 3-phosphoglyceric acid, D-glucopyranose 6-phosphate, UDP-D-glucose, alpha-D-glucose 1,6-bisphosphate, diphosphate(4-).
- beta-D-fructofuranose 6-phosphate is used to produce D-glucopyranose 6-phosphate.
- UDP-alpha-D-glucuronic acid is used to produce Isovalerylglucuronide, UDP.
- alpha-D-glucose is used to produce ADP, D-glucopyranose 6-phosphate, glycogen.
- sucrose is used to produce alpha-D-glucose [PMID 807575, 3800897, 3897250]; beta-D-fructofuranose.
- phosphate(3-) is used to produce D-glucopyranose 1-phosphate, amylose.
- glycogen is used to produce D-glucopyranose 1-phosphate, amylose, dextrin.
- amylose is used to produce alpha-D-glucose, glycogen.
- beta-D-fructofuranose is used to produce beta-D-fructofuranose 6-phosphate.
- Each of dextrin, alpha-D-glucosyl-(1->4)-alpha-D-mannose is used to produce alpha-D-glucose.
- D-glucopyranose 6-phosphate is used to produce D-glucopyranose 1-phosphate, beta-D-fructofuranose 6-phosphate.
- AGL controls production of alpha-D-glucose [PMID 2961257, 9691087]; glycogen.
- Each of AMY1A, AMY1B, AMY1C controls production of dextrin.
- GBE1 controls production of glycogen.
- GCK controls production of ADP; D-glucopyranose 6-phosphate [PMID 8325892].
- GPI controls production of D-glucopyranose 6-phosphate, beta-D-fructofuranose 6-phosphate.
- GUSB controls production of alcohol, alpha-D-glucuronic acid.
- GYS2 controls production of UDP, amylose.
- HK2 controls production of beta-D-fructofuranose 6-phosphate.
- MGAM controls production of alpha-D-glucose [PMID 3897250, 12547908]; glycogen.
- PGM1 controls production of D-glucopyranose 1-phosphate; D-glucopyranose 6-phosphate [PMID 2533352].
- PGM2L1 controls production of 3-phosphoglyceric acid; alpha-D-glucose 1,6-bisphosphate [PMID 17804405, 18927083].
- PYGL controls production of D-glucopyranose 1-phosphate, amylose.
- SI controls production of alpha-D-glucose [PMID 807575, 3800897, 3897250, 7906143, 9446624, 12547908 and 1 more]; beta-D-fructofuranose [PMID 807575].
- UGDH controls production of NADH, UDP-alpha-D-glucuronic acid.
- UGP2 controls production of UDP-D-glucose, diphosphate(4-).
- UGT2B11 controls production of Isovalerylglucuronide; UDP [PMID 8687483, 16258079].
- Each of Glyceric acid 1,3-biphosphate, UTP reacts with D-glucopyranose 1-phosphate.
- UDP-D-glucose reacts with NAD(+), water.
- water reacts with NAD(+).
- ATP reacts with alpha-D-glucose.
- phosphate(3-) reacts with glycogen.

Genes (18): AGL, AMY1A, AMY1B, AMY1C, GBE1, GCK, GPI, GUSB, GYS2, HK2, MGAM, PGM1, PGM2L1, PYGL, SI, UGDH, UGP2, UGT2B11
Small molecules (27): 3-phosphoglyceric acid; ADP; ATP; D-glucopyranose 1-phosphate; D-glucopyranose 6-phosphate; Glyceric acid 1,3-biphosphate; Isovalerylglucuronide; NAD(+); NADH; UDP; UDP-D-glucose; UDP-alpha-D-glucuronic acid; UTP; alcohol; alpha-D-glucose; alpha-D-glucose 1,6-bisphosphate; alpha-D-glucosyl-(1->4)-alpha-D-mannose; alpha-D-glucuronic acid; amylose; beta-D-fructofuranose; beta-D-fructofuranose 6-phosphate; dextrin; diphosphate(4-); glycogen; phosphate(3-); sucrose; water